Ortholog: methylamine---glutamate N-methyltransferase subunit A
KEGG ortholog K22081
Symbol: mgsA
EC: 2.1.1.21

[Reactions catalysed]
- Methylamine + L-Glutamate <=> Ammonia + N-Methyl-L-glutamate (R01586)

[Pathways]
- Methane metabolism (map00680)
- Metabolic pathways (map01100)
- Microbial metabolism in diverse environments (map01120)

[Functional classification]
- Enzymes > 2. Transferases > 2.1  Transferring one-carbon groups > 2.1.1  Methyltransferases > 2.1.1.21  methylamine---glutamate N-methyltransferase

[Cross-references]
- GO: 0047148

[References]
- Gruffaz C et al. Genes of the N-methylglutamate pathway are essential for growth of Methylobacterium extorquens DM4 with monomethylamine. Appl Environ Microbiol 80:3541-50 (2014) doi:10.1128/AEM.04160-13
- Latypova E et al. Genetics of the glutamate-mediated methylamine utilization pathway in the facultative methylotrophic beta-proteobacterium Methyloversatilis universalis FAM5. Mol Microbiol 75:426-39 (2010) doi:10.1111/j.1365-2958.2009.06989.x
